KN 93
Mus musculus, Comparative Toxicogenomics Database, MeSH C072105

KN 93 results in decreased expression of protein:
- Ddit3, Gpx4, Nfatc2 (PMID 37075931)

KN 93 results in increased expression of protein:
- Atf6 (PMID 37075931)

Interactions in context:
- KN 93 affects the reaction [[Cadmium co-treated with TNFSF11 protein co-treated with CSF1R protein] affects the expression of ACP5 protein] (PMID 32522522)
- KN 93 inhibits the reaction [Cadmium Chloride affects the localization of AIFM1 protein] (PMID 18506790)
- KN 93 inhibits the reaction [Silicon Dioxide results in increased expression of ATF6 protein] (PMID 37075931)
- KN 93 inhibits the reaction [Vincristine results in increased expression of BAX mRNA] (PMID 34286406)
- KN 93 inhibits the reaction [Vincristine results in increased expression of BAX protein] (PMID 34286406)
- KN 93 inhibits the reaction [Vincristine results in decreased expression of BCL2 mRNA] (PMID 34286406)
- KN 93 inhibits the reaction [Vincristine results in decreased expression of BCL2 protein] (PMID 34286406)
- KN 93 inhibits the reaction [Vincristine results in increased expression of CACNA1H mRNA] (PMID 34286406)
- KN 93 inhibits the reaction [Vincristine results in increased expression of CACNA1H protein] (PMID 34286406)
- KN 93 inhibits the reaction [TNFSF11 protein results in increased expression of CALCR mRNA] (PMID 21869564)
- [KN 93 co-treated with Losartan] inhibits the reaction [bisphenol A results in increased phosphorylation of CAMK2A protein] (PMID 25103225)
- KN 93 inhibits the reaction [bisphenol A results in increased phosphorylation of CAMK2A protein] (PMID 25103225)
- KN 93 inhibits the reaction [bisphenol A results in increased expression of and results in increased cleavage of CASP3 protein] (PMID 26096086)
- KN 93 inhibits the reaction [GW 7845 results in increased activity of CASP3 protein] (PMID 20810541)
- KN 93 inhibits the reaction [Vincristine results in increased cleavage of CASP3 protein] (PMID 34286406)
- KN 93 affects the reaction [[Cadmium co-treated with TNFSF11 protein co-treated with CSF1R protein] affects the expression of NFATC1 protein] (PMID 32522522)
- KN 93 inhibits the reaction [Vincristine results in increased expression of CXCL12 mRNA] (PMID 34286406)
- KN 93 inhibits the reaction [GW 7845 affects the localization of CYCS protein] (PMID 20810541)
- KN 93 inhibits the reaction [Vincristine results in increased expression of GFAP protein] (PMID 34286406)
- KN 93 inhibits the reaction [Vincristine results in increased expression of GJA1 mRNA] (PMID 34286406)
- KN 93 inhibits the reaction [Vincristine results in increased expression of GJA1 protein] (PMID 34286406)
- KN 93 inhibits the reaction [Potassium Chloride results in increased phosphorylation of HDAC5 protein] (PMID 17988634)
- KN 93 inhibits the reaction [Vincristine results in increased expression of IL1B mRNA] (PMID 34286406)
- KN 93 inhibits the reaction [Cannabinol promotes the reaction [Tetradecanoylphorbol Acetate results in increased secretion of IL2 protein]] (PMID 11809870)
- KN 93 inhibits the reaction [Vincristine results in increased expression of IL6 mRNA] (PMID 34286406)
- KN 93 affects the reaction [Ptychodiscus brevis T2 toxin affects the phosphorylation of MAPK1 protein] (PMID 15086530)
- KN 93 affects the reaction [Ptychodiscus brevis T2 toxin affects the phosphorylation of MAPK3 protein] (PMID 15086530)
- KN 93 inhibits the reaction [Glyburide inhibits the reaction [Lipopolysaccharides results in increased expression of NOS2 mRNA]] (PMID 27246103)
- KN 93 inhibits the reaction [Vincristine results in increased expression of PTGS2 mRNA] (PMID 34286406)
- KN 93 inhibits the reaction [Vincristine results in increased expression of PTGS2 protein] (PMID 34286406)
- KN 93 inhibits the reaction [Vincristine results in increased phosphorylation of RELA protein] (PMID 34286406)
- KN 93 inhibits the reaction [Silicon Dioxide results in decreased expression of SLC7A11 protein] (PMID 37075931)
- KN 93 inhibits the reaction [Vincristine results in increased expression of TNF mRNA] (PMID 34286406)
- KN 93 inhibits the reaction [Silicon Dioxide results in increased expression of WNT5A protein] (PMID 37075931)

Effects on cell and tissue processes:
- KN 93 inhibits the reaction [[Vincristine results in increased positive regulation of protein serine/threonine kinase activity] which results in increased calmodulin-dependent protein kinase activity], in Spinal Cord (PMID 34286406)
- KN 93 inhibits the reaction [[Vincristine results in increased positive regulation of protein serine/threonine kinase activity] which results in increased calmodulin-dependent protein kinase activity], in Astrocytes, Cells, Cultured (PMID 34286406)
- [KN 93 results in increased negative regulation of protein serine/threonine kinase activity] which results in decreased calmodulin-dependent protein kinase activity, in Spinal Cord (PMID 34286406)
- [KN 93 results in increased negative regulation of protein serine/threonine kinase activity] which results in decreased calmodulin-dependent protein kinase activity, in Astrocytes, Cells, Cultured (PMID 34286406)
- KN 93 inhibits the reaction [bisphenol A results in decreased cell growth], in Spermatocytes, Cell Line (PMID 26096086)
- KN 93 inhibits the reaction [bisphenol A results in increased necroptotic process], in Aorta, Endothelial Cells, Cells, Cultured (PMID 32144343)
- KN 93 inhibits the reaction [Vincristine results in increased negative regulation of mitochondrial membrane potential], in Astrocytes, Cells, Cultured (PMID 34286406)
- KN 93 results in increased negative regulation of protein serine/threonine kinase activity, in Spinal Cord (PMID 34286406)
- KN 93 results in increased negative regulation of protein serine/threonine kinase activity, in Astrocytes, Cells, Cultured (PMID 34286406)
- [bisphenol A co-treated with KN 93 co-treated with Calcimycin] results in increased nitric oxide biosynthetic process, in Carotid Arteries (PMID 25103225)
- [bisphenol A co-treated with KN 93 co-treated with Losartan co-treated with Calcimycin] results in increased nitric oxide biosynthetic process, in Carotid Arteries (PMID 25103225)
- [KN 93 co-treated with Calcimycin] results in increased nitric oxide biosynthetic process, in Carotid Arteries (PMID 25103225)
- KN 93 inhibits the reaction [[Cadmium Chloride results in increased abundance of Cadmium] promotes the reaction [[TNFSF11 protein co-treated with CSF1R protein] results in increased osteoclast differentiation]], in Bone Marrow, Monocytes, Cells, Cultured (PMID 32522522)
- KN 93 inhibits the reaction [Vincristine results in increased positive regulation of apoptotic process], in Spinal Cord (PMID 34286406)
- KN 93 inhibits the reaction [Vincristine results in increased positive regulation of apoptotic process], in Astrocytes, Cells, Cultured (PMID 34286406)
- KN 93 inhibits the reaction [Vincristine results in increased positive regulation of astrocyte activation], in Spinal Cord, Astrocytes (PMID 34286406)
- KN 93 inhibits the reaction [Vincristine results in increased positive regulation of cytokine production involved in inflammatory response], in Astrocytes, Cells, Cultured (PMID 34286406)
- KN 93 inhibits the reaction [Vincristine results in increased positive regulation of cytokine production involved in inflammatory response], in Plasma (PMID 34286406)
- KN 93 inhibits the reaction [Vincristine results in increased positive regulation of protein serine/threonine kinase activity], in Spinal Cord (PMID 34286406)
- KN 93 inhibits the reaction [Vincristine results in increased positive regulation of protein serine/threonine kinase activity], in Astrocytes, Cells, Cultured (PMID 34286406)
- KN 93 inhibits the reaction [Vincristine results in increased positive regulation of reactive oxygen species biosynthetic process], in Astrocytes, Cells, Cultured (PMID 34286406)
- KN 93 inhibits the reaction [Vincristine results in increased positive regulation of release of sequestered calcium ion into cytosol], in Astrocytes, Cells, Cultured (PMID 34286406)
- KN 93 inhibits the reaction [bisphenol A results in increased protein oxidation], in Carotid Arteries (PMID 25103225)
- Losartan promotes the reaction [KN 93 inhibits the reaction [bisphenol A results in increased protein oxidation]], in Carotid Arteries (PMID 25103225)
- [KN 93 co-treated with Losartan] inhibits the reaction [[bisphenol A co-treated with Calcimycin] results in increased superoxide anion generation], in Carotid Arteries (PMID 25103225)
- KN 93 inhibits the reaction [[bisphenol A co-treated with Calcimycin] results in increased superoxide anion generation], in Carotid Arteries (PMID 25103225)
